MNXR169539: 2-(omega-methylthio)alkylmalate dehydratase

Reaction: a 2-(omega-methylsulfanyl)alkylmalate (MNXM1088832) = a 2-(omega-methylsulfanyl)alkylmaleate (MNXM1088834) + H2O (WATER)
Not balanced or not checked.
Compounds:
- a 2-(omega-methylsulfanyl)alkylmalate (MNXM1088832; rheaP:12824)
- a 2-(omega-methylsulfanyl)alkylmaleate (MNXM1088834; rheaP:12826)
- H2O (WATER; mnx:WATER), H2O, charge 0, SMILES [H]O[H]
EC numbers: 4.2.1.170 (2-(omega-methylthio)alkylmalate dehydratase)

The same reaction in each source database:
- Rhea 50632: a 2-(omega-methylsulfanyl)alkylmalate = a 2-(omega-methylsulfanyl)alkylmaleate + H2O
